Simplified comparison of leaf photosynthesis with the metabolism of green oilseeds in light
CORRECTION. Plant Physiol. 2004 Oct;136(2):3409-3409. PMC523399, F6

Simplified comparison of leaf photosynthesis with the metabolism of green oilseeds in light. Only the major reactions involved in photosynthesis or conversion of Suc to oil are shown. For cofactors, only the fate of NADPH, produced by photosynthesis, is indicated. A, In an autotrophic leaf, photosynthetic CO2 is incorporated by Rubisco into PGA, which is reduced to TP. Altogether, five-sixths of the produced TP is used to recycle RuBP, the acceptor molecule for CO2. B, In B. napus embryos, the major pathway of carbon flow during oil synthesis, based on biochemical analyses, stable isotope-labeling patterns, expressed sequence tag, and microarray analysis, is indicated by thick arrows. Embryo chloroplasts contain the full enzymatic set to catalyze glycolysis. The Rubisco reaction is added to the scheme by considering synthesis of RuBP from imported hexose and considering PGA metabolism to pyruvate rather than recycling. OPPP production of NADPH contributes approximately 38% of NADPH (Schwender et al., 2003) but is omitted from the figure for simplicity. Suc, Sucrose; Glc, glucose; Glc-6-P, glucose-6-phosphate; TP, triose phosphate; Pyr, pyruvate; AcCoA, acetyl-CoA; RPPP, reductive pentose phosphate pathway.
